varespladib
Gloydius brevicauda, Comparative Toxicogenomics Database, MeSH C117948

Effects on cell and tissue processes:
- varespladib results in decreased phospholipase A2 activity (PMID 27571102)
